# shoB

Organism: Escherichia coli K-12 MG1655
Source: RegulonDB 14.5
Location: 2700117-2700197, reverse strand
Promoter sequences: the transcription start is the capital letter

Genes in order:
1. shoB (b4687): toxic peptide ShoB

Transcription units:
- shoB, from promoter shoBp (sigma70), start -94 from shoB, sequence acaccatgccacagaattcccccattgaaacgagtggtgtcgtcaaagctctggtgtggaGtgcagcatgcaccctcaata; repressed by OhsC. Strong evidence, PMID 15718303.
